Type: protein
Organism: Homo sapiens

Curated causal relations that act on it:
- HOP2-MND1 recombination assembly factor complex (complex: MND1, PSMC3IP) up-regulates the activity of [this protein] by binding.
  Evidence (PMID 24943459; Homo sapiens): The HOP2-MND1 heterodimer is required for progression of homologous recombination in eukaryotes. In vitro, HOP2-MND1 stimulates the DNA strand exchange activities of RAD51 and [this protein].

Regulated entity: DMC1
Identifier: Q14565
Protein name: Meiotic recombination protein DMC1 homolog